YCK3 (SGD:S000000925)
Organism: Saccharomyces cerevisiae S288C
Type: Gene Ontology causal activity model

Annotated activities:
- YCK3 acts in vesicle-mediated transport [PMID 19116312]
- YCK3 has protein kinase activity [PMID 16319894]
- YCK3 has protein serine/threonine kinase activity [PMID 8816449]
Other statements:
- YCK3 (located in fungal-type vacuole membrane) [PMID 24390141]
- YCK3 (located in fungal-type vacuole) [PMID 16301533]
- YCK3 (located in nucleus) [PMID 8816449]
- YCK3 (located in plasma membrane) [PMID 8816449]